Equation: 4alpha-methyl-5alpha-cholest-7-en-3beta-ol + NADP(+) = 4alpha-methyl-5alpha-cholest-7-en-3-one + NADPH + H(+)
Left side:
- 4alpha-methyl-5alpha-cholest-7-en-3beta-ol [4α-methyl-5α-cholest-7-en-3β-ol]: CHEBI:18378; formula C28H48O, charge 0; SMILES CC(C)CCC[C@@H](C)[C@H]1CC[C@H]2C3=CC[C@H]4[C@H](C)[C@@H](O)CC[C@]4(C)[C@H]3CC[C@]12C
- NADP(+) [NADP(3−)]: CHEBI:58349; formula C21H25N7O17P3, charge -3; SMILES NC(=O)c1ccc[n+]([C@@H]2O[C@H](COP(=O)([O-])OP(=O)([O-])OC[C@H]3O[C@@H](n4cnc5c(N)ncnc54)[C@H](OP(=O)([O-])[O-])[C@@H]3O)[C@@H](O)[C@H]2O)c1
Right side:
- 4alpha-methyl-5alpha-cholest-7-en-3-one [4α-methyllathosterone]: CHEBI:16495; formula C28H46O, charge 0; SMILES CC(C)CCC[C@@H](C)[C@H]1CC[C@H]2C3=CC[C@H]4[C@H](C)C(=O)CC[C@]4(C)[C@H]3CC[C@]12C
- NADPH [NADPH(4−)]: CHEBI:57783; formula C21H26N7O17P3, charge -4; SMILES NC(=O)C1=CN([C@@H]2O[C@H](COP(=O)([O-])OP(=O)([O-])OC[C@H]3O[C@@H](n4cnc5c(N)ncnc54)[C@H](OP(=O)([O-])[O-])[C@@H]3O)[C@@H](O)[C@H]2O)C=CC1
- H(+) [hydron]: CHEBI:15378; formula H, charge 1; SMILES [H+]
Reaction SMILES (left to right): [H][C@@]12CC[C@]([H])([C@H](C)CCCC(C)C)[C@@]1(C)CC[C@@]1([H])/C2=C\C[C@@]2([H])[C@H](C)[C@@H](O)CC[C@]12C.NC(=O)C1=CC=C[N+]([C@@H]2O[C@H](COP(=O)([O-])OP(=O)([O-])OC[C@H]3O[C@@H](N4C=NC5=C4N=CN=C5N)[C@H](OP(=O)([O-])[O-])[C@@H]3O)[C@@H](O)[C@H]2O)=C1>>[H][C@@]12CC[C@]([H])([C@H](C)CCCC(C)C)[C@@]1(C)CC[C@@]1([H])/C2=C\C[C@@]2([H])[C@H](C)C(=O)CC[C@]12C.NC(=O)C1=CN([C@@H]2O[C@H](COP(=O)([O-])OP(=O)([O-])OC[C@H]3O[C@@H](N4C=NC5=C4N=CN=C5N)[C@H](OP(=O)([O-])[O-])[C@@H]3O)[C@@H](O)[C@H]2O)C=CC1.[H+]
Status: approved, chemically balanced.
Specific form of: a 3beta-hydroxysteroid + NADP(+) = a 3-oxosteroid + NADPH + H(+) (RHEA:34787)

Enzymes curated in Swiss-Prot (3 proteins, 3 organisms):
- Homo sapiens (Human): HSD17B7 (P56937; physiological direction right-to-left; by similarity)
- Mus musculus (Mouse): Hsd17b7 (O88736; physiological direction right-to-left; by similarity)
- Rattus norvegicus (Rat): Hsd17b7 (Q62904; physiological direction right-to-left; curator inference; PMID:6946726)

Literature: PMID:12829805, PMID:6946726, PMID:4387005, PMID:10535978

Enzyme classification: EC 1.1.1.270, 3beta-hydroxysteroid 3-dehydrogenase
Gene Ontology function: GO:0000253 3-beta-hydroxysteroid 3-dehydrogenase (NADP+) activity
Cross-references: MetaCyc 1.1.1.270-RXN; KEGG R05691
Rhea entry RHEA:18409.
